Details of unfolded protein response activation in the venom gland
Physiological demands and signaling associated with snake venom production and storage illustrated by transcriptional analyses of venom glands. Blair W. Perry, et al. Sci Rep. 2020;10:18083. PMC7582160, F4

Details of unfolded protein response activation in the venom gland. (a) heatmap of inferred upstream regulatory molecule activity (top) and observed differential expression of genes involved in the unfolded protein response (bottom), (b) Diagram of the unfolded protein response pathway overlaid with observed patterns of differential gene expression in the unextracted venom gland relative to other non-venom tissues, with red indicating upregulation, blue indicating downregulation, and darker colors indicating a higher magnitude change in expression.

Text mining of the figure suggests these Homo sapiens genes: XBP1, ERN1, ATF4, SCAP, PPARG, ATF6, VCP, TRAF2, INSIG1, PDIA6, CALR, DNAJC3, HSPA8, HSP90B1, CANX, SREBF1, SYVN1, OS9, HSPH1, SREBF2, MBTPS2, DDIT3, MBTPS1, HSPA9, BCL2, CD82, SEL1L, AMFR, CEBPZ, DNAJA2, EIF2A
